A biochemical reaction

Equation
S-Adenosyl-L-methionine + Protein N(omega)-methyl-L-arginine <=> S-Adenosyl-L-homocysteine + Protein N(omega),N(omega)-dimethyl-L-arginine

Compounds
S-Adenosyl-L-methionine (C00019, C15H22N6O5S)
S-Adenosyl-L-homocysteine (C00021, C14H20N6O5S)
Protein N(omega)-methyl-L-arginine (C04143, C8H15N5O2R2)
Protein N(omega),N(omega)-dimethyl-L-arginine (C21188, C9H17N5O2R2)

Substrate-product pairs
S-Adenosyl-L-methionine / S-Adenosyl-L-homocysteine (RC00003)
Protein N(omega)-methyl-L-arginine / Protein N(omega),N(omega)-dimethyl-L-arginine (RC03388)

This reaction is S-adenosyl-L-methionine:[protein]-N(omega)-methyl-L-arginine N-methyltransferase ([protein]-N(omega),N(omega)-dimethyl-L-arginine-forming).
KEGG reaction R11217

Enzymes
type I protein arginine methyltransferase (EC 2.1.1.319)

Orthologs
type I protein arginine methyltransferase (CARM1, PRMT4, K05931): human CARM1; Arabidopsis PRMT4B, PRMT4A
type I protein arginine methyltransferase (PRMT1, K11434): human PRMT1; budding yeast HMT1; Arabidopsis PRMT10, PRMT1A, PRMT11
type I protein arginine methyltransferase (PRMT2, K11435): human PRMT2
type I protein arginine methyltransferase (PRMT3, K11436): human PRMT3; Arabidopsis PRMT3
type I protein arginine methyltransferase (PRMT6, K11437): human PRMT6; Arabidopsis PRMT6
type I protein arginine methyltransferase (PRMT8, K11439): human PRMT8

Comment
following after R11216

Cross-references
RHEA: 48107
